Pathway figure: Treatment to health (HTD) network
Paper: Pathway crosstalk perturbation network modeling for identification of connectivity changes induced by diabetic neuropathy and pioglitazone. Guillermo de Anda-Jáuregui, et al. BMC Syst Biol. 2019;13:1. PMC6322225, F4
Automatic matches of the figure's words to Homo sapiens gene names (unchecked): PC, LPL, ACD, TRA, A2M, DES

Caption: Treatment to health (HTD) network. This network contains the 110 pathways that were perturbed in the transition from health to disease and the 213 crosstalk regions altered between these pathways. Communities of pathways related to similar biological functions are represented using different colors
